Text mining of the figure suggests these Homo sapiens genes: TLR3, TLR8, MYD88, APC, IRF3, IRF5, IL1B, IFNG

Caption: Main immunological pathways in human antigen presenting cells (APCs) after mycobacterial RNA recognition. (a) Mycobacteria are engulfed into phagosomes of macrophages and APCs, where RNA is released, eventually stimulating the endosomal receptors TLR8 (ssRNA) and -3 (dsRNA). Activated TLR8 with its adaptor protein MyD88 induces a signal transduction cascade including NF-kappa-B essential modulator (NEMO) ultimately leading to the translocation of NF-κB into the nucleus. Furthermore, mainly interferon response factor (IRF)-5 and to a minor part IRF-7 translocate into the nucleus and activate genes. TLR3 with the adapter protein TRIF leads to translocation of IRF-3 and -7 into the nucleus. NFκB promotes the synthesis of IL-18, IL-12, IFNγ and TNFα, while IRFs promote the production of type I interferons, which activate natural killer (NK) cells to further promote IFNγ in the sense of a feed-forward loop []. At the same time, activation of TLR8 enhances production of reactive oxygen species (ROS) through activation of Cytochrome b (-245) beta (CYBB)/NADPH oxidase 2 (NOX2), which will themselves activate the canonical inflammation pathway through Cathepsin B translocating to the cytosol [,]. (b) After transition to the cytosol, mycobacterial RNA stimulates NLRP3 of the inflammasome, which lead to caspase-1 dependent production of IL-18, IL-1β and pyroptosis [,], as well as the RLRs Rig-1 and MDA5, leading to expression of type I IFNs []. These cytokines will again stimulate NK cells to produce IFNγ. (c) Simultaneously, activation of NLRP3 inhibits CYBB/NOX2 in the sense of a negative-feedback loop [].
Paper: RNA Sensing of Mycobacterium tuberculosis and Its Impact on TB Vaccination Strategies. Sanne Burkert, et al. Vaccines (Basel). 2020 Mar;8(1):67. PMC7158685, Figure 1
Pathway figure: Main immunological pathways in human antigen presenting cells (APCs) after mycobacterial RNA recognition
